Reaction: thiamine-aldehyde:oxygen 5-oxidoreductase
KEGG reaction R00072

## Equation
Thiamine aldehyde + Oxygen + H2O <=> Hydrogen peroxide + Thiamine acetic acid

## Compounds
  H2O (C00001, H2O)
  Oxygen (C00007, O2)
  Hydrogen peroxide (C00027, H2O2)
  Thiamine acetic acid (C02892, C12H15N4O2S)
  Thiamine aldehyde (C05856, C12H15N4OS)

## Substrate-product pairs
  Thiamine acetic acid / Thiamine aldehyde (RC00080)
  Oxygen / Hydrogen peroxide (RC02755)

## Pathways
  Thiamine metabolism (map00730)
  Metabolic pathways (map01100)

## Enzymes
  thiamine oxidase (EC 1.1.3.23)

## Comment
  second step of two-step reaction (see R02132, R00033+R00072)
  following after R00033

## References
  Gomez-Moreno C and Edmondson DE. Evidence for an aldehyde intermediate in the catalytic mechanism of thiamine oxidase. Arch Biochem Biophys 239:46-52 (1985) PMID:2988447
